FMN reductase [NAD(P)H]
Rhea reaction RHEA:21620

Enzyme classification: EC 1.5.1.39, FMN reductase [NAD(P)H]; EC 1.5.1.42, FMN reductase (NADH)
Equation: FMNH2 + NAD(+) = FMN + NADH + 2 H(+)
Left side:
- FMNH2 [FMNH2(2−)]: CHEBI:57618; formula C17H21N4O9P, charge -2; SMILES Cc1cc2c(cc1C)N(C[C@H](O)[C@H](O)[C@H](O)COP(=O)([O-])[O-])c1[nH]c(=O)[nH]c(=O)c1N2
- NAD(+) [NAD(1−)]: CHEBI:57540; formula C21H26N7O14P2, charge -1; SMILES NC(=O)c1ccc[n+]([C@@H]2O[C@H](COP(=O)([O-])OP(=O)([O-])OC[C@H]3O[C@@H](n4cnc5c(N)ncnc54)[C@H](O)[C@@H]3O)[C@@H](O)[C@H]2O)c1
Right side:
- FMN [FMN(3−)]: CHEBI:58210; formula C17H18N4O9P, charge -3; SMILES Cc1cc2nc3c(=O)[n-]c(=O)nc-3n(C[C@H](O)[C@H](O)[C@H](O)COP(=O)([O-])[O-])c2cc1C
- NADH [NADH(2−)]: CHEBI:57945; formula C21H27N7O14P2, charge -2; SMILES NC(=O)C1=CN([C@@H]2O[C@H](COP(=O)([O-])OP(=O)([O-])OC[C@H]3O[C@@H](n4cnc5c(N)ncnc54)[C@H](O)[C@@H]3O)[C@@H](O)[C@H]2O)C=CC1
- 2 x H(+) [hydron]: CHEBI:15378; formula H, charge 1; SMILES [H+]
Reaction SMILES (left to right): CC1=C(C)C=C2C(=C1)NC1=C(NC(=O)NC1=O)N2C[C@H](O)[C@H](O)[C@H](O)COP(=O)([O-])[O-].NC(=O)C1=CC=C[N+]([C@@H]2O[C@H](COP(=O)([O-])OP(=O)([O-])OC[C@H]3O[C@@H](N4C=NC5=C4N=CN=C5N)[C@H](O)[C@@H]3O)[C@@H](O)[C@H]2O)=C1>>CC1=C(C)C=C2C(=C1)/N=C1/C(=O)[N-]C(=O)N=C1N2C[C@H](O)[C@H](O)[C@H](O)COP(=O)([O-])[O-].NC(=O)C1=CN([C@@H]2O[C@H](COP(=O)([O-])OP(=O)([O-])OC[C@H]3O[C@@H](N4C=NC5=C4N=CN=C5N)[C@H](O)[C@@H]3O)[C@@H](O)[C@H]2O)C=CC1.[H+].[H+]
Status: approved, chemically balanced.
Gene Ontology function: GO:0052874 FMN reductase (NADH) activity
Cross-references: EcoCyc FMNREDUCT-RXN; MetaCyc FMNREDUCT-RXN; KEGG R05705; MetaCyc RXN-9510
Specific form of: a reduced flavin + NAD(+) = an oxidized flavin + NADH + 2 H(+) (RHEA:31303)

Enzymes curated in Swiss-Prot (87 proteins, 80 organisms):
- Acinetobacter baylyi (strain ATCC 33305 / BD413 / ADP1): tgnA, Flavin-dependent trigonelline monooxygenase, reductase component (Q6F9F5; physiological direction right-to-left; experimental; PMID:29686076); rutF, FMN reductase (NADH) RutF (Q6FFZ4; by sequence model)
- Agrobacterium fabrum (strain C58 / ATCC 33970) (Agrobacterium tumefaciens (strain C58)): rutF, FMN reductase (NADH) RutF (A9CHR3; by sequence model); smoA, FMN reductase (NADH) SmoA (Q7CS24; physiological direction right-to-left; experimental; PMID:35074914)
- Aliivibrio fischeri (Vibrio fischeri): Major NAD(P)H-flavin oxidoreductase (P46072; physiological direction right-to-left; experimental; PMID:8033996, PMID:8206830)
- Aminobacter aminovorans (Chelatobacter heintzii): ntaB, FMN reductase (NADH) NtaB (P54990; experimental; PMID:1735711, PMID:9023192)
- Bacillus subtilis (strain 168): nfrA2, FMN reductase [NAD(P)H] (P94424; experimental; PMID:16229462)
- Devosia riboflavina: JP75_10515, NADH-dependent FMN reductase (A0A087M356; physiological direction right-to-left; experimental; PMID:29610214)
- Escherichia coli (strain K12): rutF, FMN reductase (NADH) RutF (P75893; experimental; PMID:20369853)
- Homo sapiens (Human): BLVRB, Flavin reductase (NADPH) (P30043; physiological direction right-to-left; experimental; PMID:18241201)
- Mycolicibacterium goodii (Mycobacterium goodii): dszD, NADH:FMN oxidoreductase (B6CDL6; experimental; PMID:19144512)
- Pseudomonas fluorescens (strain Pf0-1): sfnF, NADH-dependent FMN reductase SfnF (Q3K9A2; experimental; PMID:27392454)
- Pseudomonas putida (Arthrobacter siderocapsulatus): Flavin reductase (M4YFG7; experimental; PMID:23524667); sfnF, NADH-dependent FMN reductase SfnF (Q65YX0; by similarity); sfnE, NADH-dependent FMN reductase SfnE (Q845S9; curator inference; PMID:12835925, PMID:15661012)
- Rhodococcus qingshengii: dszD, NADH:FMN oxidoreductase (O68503; experimental; PMID:20349330, PMID:9634856)
- Streptomyces nodosus subsp. asukaensis: asuE2, NADH-dependent FMN reductase AsuE2 (D7P5W0; physiological direction right-to-left; experimental; PMID:23890006)
- Ancylobacter novellus (strain ATCC 8093 / DSM 506 / JCM 20403 / CCM 1077 / IAM 12100 / NBRC 12443 / NCIMB 10456) (Starkeya novella): rutF, FMN reductase (NADH) RutF (D7A989; by sequence model)
- Aquarana catesbeiana (American bullfrog) (Rana catesbeiana): BLVRB, Flavin reductase (NADPH) (P55736; physiological direction right-to-left; by similarity)
- Arthrinium sp: atnL, NAD(P)H-dependent FMN reductase atnL (A0A455LLX4)
- Bos taurus (Bovine): BLVRB, Flavin reductase (NADPH) (P52556; physiological direction right-to-left; by similarity)
- Bradyrhizobium diazoefficiens (strain JCM 10833 / BCRC 13528 / IAM 13628 / NBRC 14792 / USDA 110): rutF, FMN reductase (NADH) RutF (Q89Q06; by sequence model)
- Cronobacter sakazakii (strain ATCC BAA-894) (Enterobacter sakazakii): rutF, FMN reductase (NADH) RutF (A7MFX8; by sequence model)
- Cronobacter turicensis (strain DSM 18703 / CCUG 55852 / LMG 23827 / z3032): rutF, FMN reductase (NADH) RutF (C9Y0S2; by sequence model)
- Enterobacter cloacae subsp. cloacae (strain ATCC 13047 / DSM 30054 / NBRC 13535 / NCTC 10005 / WDCM 00083 / NCDC 279-56): rutF, FMN reductase (NADH) RutF (D5CE37; by sequence model)
- Enterobacter sp. (strain 638): rutF, FMN reductase (NADH) RutF (A4W920; by sequence model)
- Escherichia coli (strain 55989 / EAEC): rutF, FMN reductase (NADH) RutF (B7LFB7; by sequence model)
- Escherichia coli (strain ATCC 33849 / DSM 4235 / NCIMB 12045 / K12 / DH1): rutF, FMN reductase (NADH) RutF (C9QZ69; by sequence model)
- Escherichia coli (strain ATCC 8739 / DSM 1576 / NBRC 3972 / NCIMB 8545 / WDCM 00012 / Crooks): rutF, FMN reductase (NADH) RutF (B1IV90; by sequence model)
- Escherichia coli (strain B / BL21-DE3): rutF, FMN reductase (NADH) RutF (C6EHK0; by sequence model)
- Escherichia coli (strain B / REL606): rutF, FMN reductase (NADH) RutF (C6UFB8; by sequence model)
- Escherichia coli (strain K12 / DH10B): rutF, FMN reductase (NADH) RutF (B1X9C8; by sequence model)
- Escherichia coli (strain K12 / MC4100 / BW2952): rutF, FMN reductase (NADH) RutF (C4ZQD5; by sequence model)
- Escherichia coli (strain SE11): rutF, FMN reductase (NADH) RutF (B6I983; by sequence model)
- Escherichia coli (strain SMS-3-5 / SECEC): rutF, FMN reductase (NADH) RutF (B1LIZ8; by sequence model)
- Escherichia coli (strain UTI89 / UPEC): rutF, FMN reductase (NADH) RutF (Q1RDL0; by sequence model)
- Escherichia coli O103:H2 (strain 12009 / EHEC): rutF, FMN reductase (NADH) RutF (C8U5G9; by sequence model)
- Escherichia coli O111:H- (strain 11128 / EHEC): rutF, FMN reductase (NADH) RutF (C8UMM3; by sequence model)
- Escherichia coli O127:H6 (strain E2348/69 / EPEC): rutF, FMN reductase (NADH) RutF (B7UNZ0; by sequence model)
- Escherichia coli O139:H28 (strain E24377A / ETEC): rutF, FMN reductase (NADH) RutF (A7ZKB2; by sequence model)
- Escherichia coli O150:H5 (strain SE15): rutF, FMN reductase (NADH) RutF (D2NGI4; by sequence model)
- Escherichia coli O157:H7: rutF, FMN reductase (NADH) RutF (Q8XAV0)
- Escherichia coli O157:H7 (strain EC4115 / EHEC): rutF, FMN reductase (NADH) RutF (B5YU49; by sequence model)
- Escherichia coli O157:H7 (strain TW14359 / EHEC): rutF, FMN reductase (NADH) RutF (C6UPM9; by sequence model)
- Escherichia coli O17:K52:H18 (strain UMN026 / ExPEC): rutF, FMN reductase (NADH) RutF (B7N3G3; by sequence model)
- Escherichia coli O18:K1:H7 (strain IHE3034 / ExPEC): rutF, FMN reductase (NADH) RutF (D5CZG7; by sequence model)
- Escherichia coli O1:K1 / APEC: rutF, FMN reductase (NADH) RutF (A1A9R2; by sequence model)
- Escherichia coli O26:H11 (strain 11368 / EHEC): rutF, FMN reductase (NADH) RutF (C8TNB7; by sequence model)
- Escherichia coli O44:H18 (strain 042 / EAEC): rutF, FMN reductase (NADH) RutF (D3H120; by sequence model)
- Escherichia coli O45:K1 (strain S88 / ExPEC): rutF, FMN reductase (NADH) RutF (B7MIF4; by sequence model)
- Escherichia coli O55:H7 (strain CB9615 / EPEC): rutF, FMN reductase (NADH) RutF (D3QPK0; by sequence model)
- Escherichia coli O6:H1 (strain CFT073 / ATCC 700928 / UPEC): rutF, FMN reductase (NADH) RutF (Q8FJ45; by sequence model)
- Escherichia coli O6:K15:H31 (strain 536 / UPEC): rutF, FMN reductase (NADH) RutF (Q0TJ60; by sequence model)
- Escherichia coli O7:K1 (strain IAI39 / ExPEC): rutF, FMN reductase (NADH) RutF (B7NLB9; by sequence model)
- Escherichia coli O8 (strain IAI1): rutF, FMN reductase (NADH) RutF (B7M8Z2; by sequence model)
- Escherichia coli O81 (strain ED1a): rutF, FMN reductase (NADH) RutF (B7MQ18; by sequence model)
- Escherichia coli O9:H4 (strain HS): rutF, FMN reductase (NADH) RutF (A7ZYW2; by sequence model)
- Klebsiella pneumoniae subsp. pneumoniae (strain ATCC 700721 / MGH 78578): rutF, FMN reductase (NADH) RutF (A6T797; by sequence model)
- Klebsiella variicola (strain 342) (Klebsiella pneumoniae): rutF, FMN reductase (NADH) RutF (B5XXN5; by sequence model)
- Klebsiella variicola (strain At-22): rutF, FMN reductase (NADH) RutF (D3RKL5; by sequence model)
- Methylorubrum extorquens (strain ATCC 14718 / DSM 1338 / JCM 2805 / NCIMB 9133 / AM1) (Methylobacterium extorquens): rutF, FMN reductase (NADH) RutF (C5B0U5; by sequence model)
- Methylorubrum extorquens (strain CM4 / NCIMB 13688) (Methylobacterium extorquens): rutF2, FMN reductase (NADH) RutF 2 (B7KT53; by sequence model); rutF1, FMN reductase (NADH) RutF 1 (B7KWT3; by sequence model)
- Methylorubrum extorquens (strain DSM 6343 / CIP 106787 / DM4) (Methylobacterium extorquens): rutF, FMN reductase (NADH) RutF (C7CM32; by sequence model)
- Methylorubrum extorquens (strain PA1) (Methylobacterium extorquens): rutF1, FMN reductase (NADH) RutF 1 (A9W3H7; by sequence model); rutF2, FMN reductase (NADH) RutF 2 (A9W6X8; by sequence model)
- Methylorubrum populi (strain ATCC BAA-705 / NCIMB 13946 / BJ001) (Methylobacterium populi): rutF, FMN reductase (NADH) RutF (B1ZB19; by sequence model)
- Mus musculus (Mouse): Blvrb, Flavin reductase (NADPH) (Q923D2; physiological direction right-to-left; by similarity)
- Nectria sp: ntnL, NAD(P)H-dependent FMN reductase ntnL (A0A455LN84)
- Pantoea ananatis (strain LMG 20103): rutF, FMN reductase (NADH) RutF (D4GEU9; by sequence model)
- Pseudomonas savastanoi pv. phaseolicola (strain 1448A / Race 6) (Pseudomonas syringae pv. phaseolicola (strain 1448A / Race 6)): rutF, FMN reductase (NADH) RutF (Q48MQ8; by sequence model)
- Pseudomonas syringae pv. syringae (strain B728a): rutF, FMN reductase (NADH) RutF (Q4ZXS1; by sequence model)
- Rhizobium rhizogenes (strain K84 / ATCC BAA-868) (Agrobacterium radiobacter): rutF1, FMN reductase (NADH) RutF 1 (B9J8R4; by sequence model); rutF2, FMN reductase (NADH) RutF 2 (B9JLT5; by sequence model)
- Rhodococcus erythropolis (Arthrobacter picolinophilus): dszD, NADH:FMN oxidoreductase (P0DW80; by similarity)
- Rhodococcus erythropolis (strain XP): dszD, NADH:FMN oxidoreductase (Q6Q0M6; curator inference; PMID:16820450)
- Saccharomyces cerevisiae (strain ATCC 204508 / S288c) (Baker's yeast): LOT6, NAD(P)H-dependent FMN reductase LOT6 (Q07923)
- Schizosaccharomyces pombe (strain 972 / ATCC 24843) (Fission yeast): SPCC4B3.06c, NAD(P)H-dependent FMN reductase C4B3.06c (Q9USJ6; by similarity)
- Serratia proteamaculans (strain 568): rutF, FMN reductase (NADH) RutF (A8GCT2; by sequence model)
- Shigella dysenteriae serotype 1 (strain Sd197): rutF, FMN reductase (NADH) RutF (Q32HQ4; by sequence model)
- Shigella flexneri: rutF, FMN reductase (NADH) RutF (Q83LK9; by sequence model)
- Shigella flexneri serotype 5b (strain 8401): rutF, FMN reductase (NADH) RutF (Q0T627; by sequence model)
- Shigella flexneri serotype X (strain 2002017): rutF, FMN reductase (NADH) RutF (D2AC38; by sequence model)
- Shigella sonnei (strain Ss046): rutF, FMN reductase (NADH) RutF (Q3Z3A6; by sequence model)
- Stutzerimonas stutzeri (strain A1501) (Pseudomonas stutzeri): rutF, FMN reductase (NADH) RutF (A4VQH9; by sequence model)
- Variovorax paradoxus (strain S110): rutF, FMN reductase (NADH) RutF (C5CN84; by sequence model)
- Yersinia enterocolitica serotype O:8 / biotype 1B (strain NCTC 13174 / 8081): rutF, FMN reductase (NADH) RutF (A1JMW4; by sequence model)

Literature: PMID:8167139, PMID:47604, PMID:9023192, PMID:6981058, PMID:1175652, PMID:16229462, PMID:1735711, PMID:20369853
